daidzin and daidzein degradation (MetaCyc pathway; reactions matched in BKMS-react)

- glycosylceramidase (EC 3.2.1.62) [Homo sapiens LCT]; Pyrococcus furiosus beta-glycosidase (EC 3.2.1.B28); lactase (EC 3.2.1.108) [Homo sapiens LCT]; beta-apiosyl-beta-glucosidase (EC 3.2.1.161); beta-glucosidase (EC 3.2.1.21) [Homo sapiens GBA3; Escherichia coli K-12 bglX; Arabidopsis thaliana BGLU1, BGLU2, BGLU3, BGLU4, BGLU5, BGLU6, BGLU7, BGLU8, BGLU9, BGLU10, BGLU11, BGLU12]: daidzein 7-O-beta-D-glucopyranoside + H2O = daidzein + beta-D-glucose
   note: The isoflavone-7-O-glucoside hydrolysis catalyses the last step in the interconversion of isoflavone conjugates. The release of the aglycons daidzein and genistein, respectively, facilitates the recurrence of those compounds in the biosynthetic route towards phytoalexins as immediate defense response or as substrates that may re-enter the cycle to replenish the isoflavone conjugate pool.; natural substrates
   ids: MetaCyc RXN-3591; SABIO-RK 12349,12363; BRENDA BS140029,BS373013
-  (EC 1.3.1.M28): (R)-dihydrodaidzein + NADP+ = daidzein + NADPH + H+
   note: natural substrates
   ids: MetaCyc RXN-11640
-  (EC 5.1.99): (R)-dihydrodaidzein = (S)-dihydrodaidzein
   note: natural substrates
   ids: MetaCyc RXN-22410
-  (EC 1.3.1): (3S,4R)-tetrahydrodaidzein + NADP+ = (S)-dihydrodaidzein + NADPH + H+
   note: natural substrates
   ids: MetaCyc RXN-13101
- no enzyme assigned: (3S,4R)-tetrahydrodaidzein = (S)-equol + (S)-dihydrodaidzein + H2O
   note: natural substrates
   ids: MetaCyc RXN-13102
Gene names in square brackets are Swiss-Prot proteins with that EC number.